iCN718: Fatty acid biosynthesis
Organism: Acinetobacter baumannii AYE
4 reactions and 16 genes.

1. Acetyl-CoA carboxylase (ACCOAC), EC 6.4.1.2
   Acetyl-CoA + ATP C10H12N5O13P3 + Bicarbonate → ADP C10H12N5O10P2 + H+ + Malonyl CoA C24H33N7O19P3S + Phosphate  (cytosol)
   Genes: (ABAYE_RS03615 or ABAYE_RS08035 or ABAYE_RS08040 or ABAYE_RS15725) and (ABAYE_RS08035 or ABAYE_RS11585 or ABAYE_RS12285)

2. Malonyl-CoA-ACP transacylase (MCOATA), EC 2.3.1.85, 2.3.1.86, 2.3.1.0, 2.3.1.39, 2.3.1.-
   Acyl carrier protein + Malonyl CoA C24H33N7O19P3S → CoA + Malonyl-[acyl-carrier protein]  (cytosol)
   Genes: ABAYE_RS11295 or ABAYE_RS14920

3. Acetyl-CoA ACP transacylase (ACOATA), EC 2.3.1.180, 2.3.1.85, 2.3.1.86, 2.3.1.179, 2.3.1.-, 2.3.1.38, 2.3.1.41
   Acyl carrier protein + Acetyl-CoA → Acetyl-ACP + CoA  (cytosol)
   Genes: ABAYE_RS12850

4. PPACO
   Acyl carrier protein + Propanoyl-CoA → CoA + Propanoyl-ACP  (cytosol)
   Genes: ABAYE_RS07935 or ABAYE_RS08850 or ABAYE_RS11380 or (ABAYE_RS14915 and ABAYE_RS16180 and ABAYE_RS14690 and ABAYE_RS12850 and ABAYE_RS08270)